Organism: Homo sapiens
Source: PhosphoSitePlus regulatory sites

Modified sites with a known effect (5):
- S311 phosphorylation: DALDLEEsSSSDHAE | domain 7tm_1 | function: activity, inhibited | PMID 7876239
- S312 phosphorylation: ALDLEESsSSDHAER | domain 7tm_1 | function: activity, inhibited | PMID 7876239
- S313 phosphorylation: LDLEESSsSDHAERP | domain 7tm_1 | function: activity, inhibited | PMID 7876239
- S314 phosphorylation: DLEESSSsDHAERPP | domain 7tm_1 | function: activity, inhibited | PMID 7876239
- S375 phosphorylation: RVGAAKAsRWRGRQN | domain 7tm_1; TM | function: receptor desensitization, altered | PMID 11864637

Protein: ADRA2A (adrenoceptor alpha 2A)
Protein type: GPCR, family 1; Membrane protein, integral; Membrane protein, multi-pass; Receptor, GPCR
UniProt: P08913
